MNXR106100: Resistance-Nodulation-Cell Division (RND)

Reaction: hydrogencarbonate [side 1] + (4Z,15Z)-bilirubin IXalpha [side 2] + Glutathionyl-leuc4 [side 1] = hydrogencarbonate [side 2] + (4Z,15Z)-bilirubin IXalpha [side 1] + Glutathionyl-leuc4 [side 2]
Mass and charge balanced. Transport between compartments.
EC numbers: 2.A.60.1.14

The same reaction in each source database:
- BiGG r2203 (Resistance-Nodulation-Cell Division (RND)): Bicarbonate [extracellular] + Bilirubin cytosol [cytosol] + Glutathionyl-leuc4 [extracellular] = Bicarbonate [cytosol] + Bilirubin cytosol [extracellular] + Glutathionyl-leuc4 [cytosol]
